Curated chemical-gene interactions, Comparative Toxicogenomics Database
Organism: Rattus norvegicus

The compound results in decreased activity of protein:
- Kcnn2 (PMID 10696100)

Compound: Dequalinium (MeSH D003868)
